Pathway figure: Sulforaphane: A Broccoli Bioactive Phytocompound with Cancer Preventive Potential
Paper: Sulforaphane: A Broccoli Bioactive Phytocompound with Cancer Preventive Potential. Anna E. Kaiser, et al. Cancers (Basel). 2021 Oct;13(19):4796. PMC8508555, F4
Possible Homo sapiens genes, matched automatically to the figure's text: SFN, KEAP1, MAF, NQO1
Possible Mus musculus genes, matched automatically to the figure's text: Sfn, ac, Keap1, Maf, da, 106821731, Nqo1

Caption: Effect of SFN on Nrf2/Keap1 pathway. (A) SFN modifies Keap1 cysteine residues, causing release of Nrf2, which allows it to translocate to the nucleus. (B) SFN also induces epigenetic modulation of HDACs and DNMTs, causing increased Nrf2 transcription and translation. Consequently, the increased nuclear Nrf2 binds to ARE and maf to increase transcription of various cytoprotective phase II enzymes. This figure was created using resources available at BioRender.com (accessed on 4 July 2021). Symbols: ↑, increased or upregulated; ↓ decreased or downregulated.
